Rho-Kinase as a Target for Cancer Therapy and Its Immunotherapeutic Potential
Rho-Kinase as a Target for Cancer Therapy and Its Immunotherapeutic Potential. Seohyun Kim, et al. Int J Mol Sci. 2021 Dec;22(23):12916. PMC8657458, F3

Immunotherapeutic strategies using ROCK inhibitors. ROCK inhibition in antigen presenting cells upregulates their phagocytic function to eliminate cancer cells and mediates the adaptive immune response. In addition, blockade of ROCK in cancer cells can maintain enough genomic instability to activate the cGAS/STING pathway and evoke sequential immune cell responses. ROCK inhibition can also hamper the PD-L1 expression in cancer cells and persist T-cell activation. YAP nuclear localization is controlled by Rho/ROCK signaling to recruit immunosuppressive cells in the TME. Furthermore, ROCK inhibitors can alter the TME by restricting the infiltration of MDSCs or M2 type macrophages.

Candidate Homo sapiens genes, from OCR of the figure and alias matching: ROCK1, MROCKI, ROCK2, STING1, CD274, CD8A, CD8B
